MNXR120174: reaction in the MetaNetX namespace

Reaction: dodecanoyl-CoA (MNXM1092909) + 2 a reduced b-type cytochrome (MNXM726611) + O2 (MNXM735438) = (9E)-dodecenoyl-CoA (MNXM147641) + 2 an oxidized b-type cytochrome (MNXM726594) + 2 H2O (WATER)
Not balanced or not checked.
Compounds:
- dodecanoyl-CoA (MNXM1092909; chebi:57375), C33H54N7O17P3S, charge -4, SMILES CCCCCCCCCCCC(=O)SCCNC(=O)CCNC(=O)[C@H](O)C(C)(C)COP(=O)([O-])OP(=O)([O-])OC[C@H]1O[C@@H](N2C=NC3=C2N=CN=C3N)[C@H](O)[C@@H]1OP(=O)([O-])[O-]
- a reduced b-type cytochrome (MNXM726611; metacycM:Cytochromes-B-Reduced), C34H30FeN4O4*, charge -2, SMILES [*][Fe-2]123N4C5=CC6=[N+]1C(=CC1=C(C=C)C(C)=C(C=C7C(C)=C(CCC(=O)[O-])C(=[N+]72)C=C4C(CCC(=O)[O-])=C5C)N13)C(C)=C6C=C
- O2 (MNXM735438; chebi:15379), O2, charge 0, SMILES O=O
- (9E)-dodecenoyl-CoA (MNXM147641; metacycM:CPD-17795), C33H52N7O17P3S, charge -4, SMILES CC/C=C/CCCCCCCC(=O)SCCNC(=O)CCNC(=O)[C@H](O)C(C)(C)COP(=O)([O-])OP(=O)([O-])OC[C@H]1O[C@@H](N2C=NC3=C2N=CN=C3N)[C@H](O)[C@@H]1OP(=O)([O-])[O-]
- an oxidized b-type cytochrome (MNXM726594; metacycM:Cytochromes-B-Oxidized), C34H30FeN4O4*, charge -1, SMILES [*][Fe-]123N4C5=CC6=[N+]1C(=CC1=C(C=C)C(C)=C(C=C7C(C)=C(CCC(=O)[O-])C(=[N+]72)C=C4C(CCC(=O)[O-])=C5C)N13)C(C)=C6C=C
- H2O (WATER; mnx:WATER), H2O, charge 0, SMILES [H]O[H]
EC numbers: 1.14.19

The same reaction in each source database:
- MetaCyc RXN-16541: lauroyl-CoA + 2 a ferrocytochrome b5 + dioxygen + 2 H+ => (9E)-dodecenoyl-CoA + 2 a ferricytochrome b5 + 2 H2O
